AT5G61610, oleosin (Arabidopsis thaliana)

Lipid-related gene in the LIPID MAPS Proteome Database (LMP010697). Gene ID 836283. UniProt F4K3K4.

Synonyms: K11J9.14; K11J9_14